Possible Homo sapiens genes, matched automatically to the figure's text: BNIP3, GSDMD, MTOR, EGLN2, PINK1, NEK7, NLRP3, CTSB

Caption: Upon mitochondrial damage, the elevated mtROS activates the NLRP3 inflammasome, triggering pyroptosis and inflammatory responses. Concurrently, NLRP3 suppresses mitophagy through Parkin degradation, HIF-1α inhibition, and PARIS stabilization, leading to mPTP opening and mitochondrial dysfunction. Conversely, mitophagy eliminates damaged mitochondria via the PINK1-Parkin pathway, reducing mtROS production and NLRP3 activation, thereby mitigating inflammation and pyroptosis. Under hypoxic conditions, HIF-1α induces BNIP3-mediated mitophagy to attenuate mtROS and NLRP3 activation, whereas under stress conditions, mitophagy paradoxically activates NLRP3, promoting inflammatory responses and fibrosis. AMPK, activating AMP-dependent protein kinase; BNIP3, BCL2/Adenovirus E1B 19 kDa protein-interacting protein 3; HIF-1α, hypoxia-inducible factor-1α; GSDMD, gasdermin D; mTOR, mammalian target of rapamycin; mPTP, mitochondrial permeability transition pore; mtROS, mitochondrial reactive oxygen species; NLRP3, NOD-like receptor thermal protein domain associated protein 3; PINK1, PTEN-induced putative kinase 1. Created in Biorender, u0. (2025) https://BioRender.com/1rsdiui
Paper: Double-edged mitophagy: balancing inflammation and resolution in lung disease. Sijia Tian, et al. Clin Sci (Lond). 2025 Oct 08;139(19). PMC12599259, F4
Pathway figure: Cross-talk of NLRP3 inflammasome and mitophagy
